SR 11237
Homo sapiens, Comparative Toxicogenomics Database, MeSH C087130

SR 11237 results in increased expression of protein:
- RARB (PMID 12839938)

SR 11237 binds to protein:
- RXRA (PMID 16258897)

Interactions in context:
- NR2F1 protein promotes the reaction [[SR 11237 co-treated with ciglitazone] results in increased expression of RARB protein] (PMID 12839938)
- PPARG protein promotes the reaction [ciglitazone promotes the reaction [SR 11237 results in increased expression of RARB protein]] (PMID 12839938)
- 15-deoxy-delta(12,14)-prostaglandin J2 inhibits the reaction [ciglitazone promotes the reaction [SR 11237 results in increased expression of RARB protein]] (PMID 12839938)
- bisphenol A diglycidyl ether inhibits the reaction [ciglitazone promotes the reaction [SR 11237 results in increased expression of RARB protein]] (PMID 12839938)
- ciglitazone promotes the reaction [SR 11237 results in increased expression of RARB protein] (PMID 12839938)
